Pathway figure: Proposed mechanism by which thiostrepton modulates ferroptosis via the STAT3/GPX4 signalling pathway
Paper: Thiostrepton induces ferroptosis in pancreatic cancer cells through STAT3/GPX4 signalling. Weifan Zhang, et al. Cell Death Dis. 2022 Jul;13(7):630. PMC9300693, F7
Candidate Homo sapiens genes, from OCR of the figure and alias matching: SLC7A11, GSR, STAT3, GPX4
Candidate Mus musculus genes, from OCR of the figure and alias matching: Slc7a11, Gsr, Stat3, Gpx4

Caption: In general, in pancreatic cancer cells, TST does not regulate the function of SLC711A but instead alters the expression of STAT3. Activated STAT3 binds to the GPX4 promoter region to promote its transcription. Therefore, GPX4 downregulation by TST subsequently promotes the production of lipid ROS, leading to lipid peroxidation that ultimately induces ferroptosis.
